CIDEB (Homo sapiens): relations recorded in Comparative Toxicogenomics Database
Gene-to-gene relations here were derived automatically, often by joining two papers through a shared chemical. They need not mean that one gene acts on the other.

CIDEB is affected by 17beta-estradiol [PMID 20106945]; 2,3,7,8-tetrachlorodibenzodioxine [PMID 15310856, 20106945, 21632981, 26159488, 33387578]; 2,3-dimethoxynaphthalene-1,4-dione [PMID 17547211]; 5-fluorouracil [PMID 15585135, 16803524]; Aroclor 1254 [PMID 16934159]; Arsenic [PMID 19962721]; Arsenic Trioxide [PMID 17530438, 17547211]; CGP 52608 [PMID 28238834]; Lactic Acid [PMID 30851411]; Mercury [PMID 17547211]; N-Nitrosopyrrolidine [PMID 32234424]; N-nitrosodimethylamine [PMID 17547211]; O-methyleugenol [PMID 32234424]; Rosiglitazone [PMID 25572481]; S-(1,2-dichlorovinyl)-L-cysteine [PMID 35811015]; aflatoxin B1 [PMID 19770486, 20106945, 27153756]; benzo[a]pyrene [PMID 32234424]; bortezomib [PMID 17659339]; cadmium atom [PMID 17547211]; cadmium dichloride [PMID 17547211, 33453195]; cisplatin [PMID 16803524]; cobalt dichloride [PMID 19320972]; copper(II) sulfate [PMID 19549813]; cyclosporin A [PMID 20106945, 25562108, 27989131]; endosulfan [PMID 26159488].
CIDEB is affected by fluoride salt [PMID 19962721]; folic acid [PMID 16361273]; gold molecular entity [PMID 34973136]; lead(0) [PMID 19921347]; lipopolysaccharide [PMID 35811015]; paracetamol [PMID 29067470]; paraquat [PMID 18836921]; perfluorononanoic acid [PMID 32588087]; pinostrobin [PMID 37777166]; propanal [PMID 26079696]; quercetin [PMID 21632981]; silicon dioxide [PMID 25351596, 25895662]; sodium arsenite [PMID 29301061, 29361514, 34032870]; troglitazone [PMID 25572481].
CIDEB is in a complex with RORA.